Organism: Homo sapiens

Steps, following the curated links (steps without a link are placed after those that make their inputs):

1. RHOB GEFs activate RHOB
The following guanine nucleotide exchange factors (GEFs) were shown to bind RHOB and catalyze GDP to GTP exchange on RHOB, resulting in formation of the active RHOB:GTP complex:
AKAP13 (Zheng et al. 1995)
ARHGEF1 (Jaiswal et al. 2011; Jaiswal et al. 2013)
ARHGEF2 (Kamon et al. 2006)
ARHGEF3 (Arthur et al. 2002; Sloan et al. 2012)
ARHGEF5 (Wang et al. 2009)
ARHGEF10 (Mohl et al. 2006)
ARHGEF10L (Winkler et al. 2005)
ARHGEF11 (Jaiswal et al. 2011; Jaiswal et al. 2013)
ARHGEF12 (Jaiswal et al. 2011; Jaiswal et al. 2013)
ARHGEF17 (Mitin et al. 2012)
ARHGEF25 (Sloan et al. 2012)
ARHGEF28 (Jaiswal et al. 2011; Jaiswal et al. 2013)
ECT2 (Srougi and Burridge 2011)
MCF2 (Sloan et al. 2012; Jaiswal et al. 2013)
MCF2L (Sloan et al. 2012; Jaiswal et al. 2013)
NET1 (Srougi and Burridge 2011)
PREX1 (Jaiswal et al. 2013)
VAV2 (Sloan et al. 2012; Schuebel et al. 1998; Jaiswal et al. 2013)
The following GEFs do not act on RHOB:
ARHGEF4 (Jaiswal et al. 2013)
ARHGEF9 (Jaiswal et al. 2013)
DNMBP (Jaiswal et al. 2013)
ITSN1 (Jaiswal et al. 2013)
SWAP70 (Ocana-Morgner et al. 2009)
TIAM1 (Jaiswal et al. 2013)
GTP [cytosol] + RHOB:GDP [plasma membrane] → GDP [cytosol] + RHOB:GTP [plasma membrane]
Catalyst: RHOB GEFs [cytosol], guanyl-nucleotide exchange factor activity
Where:
  RHOB:GDP = complex of RhoB, GDP
  RHOB:GTP = complex of RhoB, GTP
  RHOB GEFs = any of AKAP13, ARHGEF1, ARHGEF2, ARHGEF3, ARHGEF5, ARHGEF10, ARHGEF10L, ARHGEF11, ARHGEF12, ARHGEF17, ARHGEF25, ARHGEF28, Ect2, MCF2, MCF2L, NET1, PREX1, VAV2
PMID: 9822605, 7721814, 18802007, 16896804, 21454492, 22673745, 16917499, 19713215, 22911862, 23255595, 21373644, 16112081, 12221096
Leads to: step 6, step 4, step 2

2. RHOB translocates to the endosome membrane
RHOB can localize to the endosome membrane (Mircescu et al. 2002; Fernandez Borja et al. 2005; Wallar et al. 2007; Higashi et al. 2008). The trafficking mechanism is not known.
RHOB:GTP [plasma membrane] → RHOB:GTP [endosome membrane]
PMID: 15944396, 17198702, 18218625, 12473120
Leads to: step 3

3. RHOB binds effectors on endosomes
Endosome-bound activated RHOB (RHOB:GTP) recruits the following effectors:
DIAPH1 (Fernandez-Borja et al. 2005; Higashi et al. 2008)
DIAPH3 (Wallar et al. 2007)
RHPN2 (Mircescu et al. 2002).
RHOB:GTP [endosome membrane] + RHOB endosome effectors [cytosol] → RHOB:GTP:RHOB endosome effectors [endosome membrane]
Where:
  RHOB endosome effectors = any of DIAPH1, DIAPH3, RHPN2
  RHOB:GTP:RHOB endosome effectors = complex of RHOB:GTP, RHOB endosome effectors
PMID: 15944396, 17198702, 18218625, 12473120

4. RHOB GAPs stimulate RHOB GTPase activity
The following GTPase activating proteins (GAPs) were shown to bind RHOB and stimulate its GTPase activity, resulting in GTP to GDP hydrolysis and conversion of the active RHOB:GTP complex into the inactive RHOB:GDP complex (the high throughput study by Bagci et al. 2020 examined binding to the active RHOB mutant but not activation of RHOB GTPase activity):
ABR (Amin et al. 2016, supported by Bagci et al. 2020)
ARHGAP1 (Amin et al. 2016, supported by Bagci et al. 2020)
ARHGAP5 (Kusama et al. 2006, supported by Bagci et al. 2020)
ARHGAP26 (Amin et al. 2016)
DLC1 (Healy et al. 2008, Amin et al. 2016)
MYO9B (Graf et al. 2000, supported by Bagci et al. 2020)
STARD13 (Amin et al. 2016)
The following GAPs were shown to bind RHOB and stimulate its GTPase activity in some but not all studies or have only been shown to bind to the active RHOB (as indicated) and are annotated as candidate RHOB GAPs:
ARHGAP21 (Bagci et al. 2020: binds to active RHOB)
ARHGAP32 (Bagci et al. 2020: binds to active RHOB)
ARHGAP35 (RHOB directed GAP activity: Amin et al. 2016; Bagci et al. 2020: no binding to active RHOB)
ARHGAP39 (Bagci et al. 2020: binds to active RHOB)
BCR (Bagci et al. 2020: binds to active RHOB)
DEPDC1B (Bagci et al. 2020: binds to active RHOB)
MYO9A (Bagci et al. 2020: binds to active RHOB)
OPHN1 (RHOB directed GAP activity: Amin et al. 2016; Bagci et al. 2020: no binding to active RHOB)
PIK3R1 (Bagci et al. 2020: binds to active RHOB)
PIK3R2 (Bagci et al. 2020: binds to active RHOB)
RACGAP1 (RHOB directed GAP activity: Amin et al. 2016; Bagci et al. 2020: no binding to active RHOB)
STARD8 (RHOB directed GAP activity: Braun et al. 2015; no RHOB directed GAP activity: Amin et al. 2016)
The following GAPs do not act on RHOB or were shown to not bind to the active RHOB, without testing for the ability to activate RHOB GTPase activity (as indicated):
ARAP2 (Bagci et al. 2020: does not bind active RHOB)
ARAP3 (Bagci et al. 2020: does not bind active RHOB)
ARHGAP12 (Bagci et al. 2020: does not bind active RHOB)
ARHGAP17 (Amin et al. 2016; Bagci et al. 2020: does not bind active RHOB)
ARHGAP29 (Bagci et al. 2020: does not bind active RHOB)
ARHGAP31 (Bagci et al. 2020: does not bind active RHOB)
ARHGAP42 (Bagci et al. 2020: does not bind active RHOB)
SRGAP2 (Bagci et al. 2020: does not bind active RHOB)
SYDE1 (Bagci et al. 2020: does not bind active RHOB)
RHOB:GTP [plasma membrane] + H2O [cytosol] → RHOB:GDP [plasma membrane] + Pi [cytosol]
Catalyst: RHOB GAPs [cytosol], GTPase activator activity
Where:
  RHOB GAPs = any of ABR, ARHGAP1, ARHGAP5, ARHGAP26, DLC1, MYO9B, STARD13, ARHGAP21, ARHGAP32, ARHGAP35, ARHGAP39, Bcr, Depdc1B, MYO9A, OPHN1, PIK3R1, PIK3R2, RACGAP1, STARD8
PMID: 31871319, 16776779, 17932950, 25673874, 27481945, 11207612

5. GDIs block activation of RHOB
ARHGDIG is a GDP dissociation inhibitor (GDI) that binds to RHOB and inhibits its activation (Zalcman et al. 1996). Binding of other GDIs to RHOB has not been tested.
RHOB GDIs [cytosol] + RHOB:GDP [plasma membrane] → RHOB:GDP:RHOB GDIs [cytosol]
Where:
  RHOB GDIs = any of ARHGDIG
  RHOB:GDP:RHOB GDIs = complex of RHOB GDIs, RHOB:GDP
PMID: 8939998

6. RHOB binds effectors at the plasma membrane
In its GTP bound active form, plasma membrane associated RHOB (or constitutively active RHOB mutant in the high throughput study by Bagci et al. 2020) binds to the following effectors at the plasma membrane:
CIT (Madaule et al. 1995; Bagci et al. 2020) and its neuron specific isoform CIT 3 (Di Cunto et al. 1998)
DAAM1 (Higashi et al. 2008)
PKN1 (Hutchinson et al. 2013)
PKN2 (Hutchinson et al. 2013; Bagci et al. 2020)
PKN3 (Hutchinson et al. 2013)
ROCK1 (Leung et al. 1996; Bagci et al. 2020)
ROCK2 (Leung et al. 1996; Bagci et al. 2020)
RTKN (Reid et al. 1996)
The following putative RHOB effectors were identified only in the high throughput study by Bagci et al. 2020, where they were shown to bind to the active mutant of RHOB, and are annotated as candidate RHOB effectors:
ACTC1 (Bagci et al. 2020)
ANLN (Bagci et al. 2020)
ARHGAP1 (Bagci et al. 2020)
BCR (Bagci et al. 2020)
CAV1 (Bagci et al. 2020)
CAVIN1 (Bagci et al. 2020)
DEPDC1B (Bagci et al. 2020)
DIAPH3 (Bagci et al. 2020)
ERBIN (Bagci et al. 2020)
FLOT1 (Bagci et al. 2020)
FLOT2 (Bagci et al. 2020)
IQGAP3 (Bagci et al. 2020)
JUP (Bagci et al. 2020)
MCAM (Bagci et al. 2020)
MYO9B (Bagci et al. 2020)
PCDH7 (Bagci et al. 2020)
SLK (Bagci et al. 2020)
SNAP23 (Bagci et al. 2020)
SOWAHC (Bagci et al. 2020)
STK10 (Bagci et al. 2020)
STOM (Bagci et al. 2020)
TFRC (Bagci et al. 2020)
TJP2 (Bagci et al. 2020)
VAMP3 (Bagci et al. 2020)
VANGL1 (Bagci et al. 2020)
Active RHOB does not bind the following effectors:
AAAS (Bagci et al. 2020)
ABCD3 (Bagci et al. 2020)
ACBD5 (Bagci et al. 2020)
ATP6AP1 (Bagci et al. 2020)
BCAP31 (Bagci et al. 2020)
C1QBP (Bagci et al. 2020)
CCDC115 (Bagci et al. 2020)
CCDC187 (Bagci et al. 2020)
DDRGK1 (Bagci et al. 2020)
EMC3 (Bagci et al. 2020)
FAF2 (Bagci et al. 2020)
FMNL2 (Kitzing et al. 2010)
FMNL3 (Bagci et al. 2020)
HMOX2 (Bagci et al. 2020)
IQGAP1 (Casteel et al. 2012)
KIAA0355 (Bagci et al. 2020)
LBR (Bagci et al. 2020)
MACO1 (Bagci et al. 2020)
LMAN1 (Bagci et al. 2020)
PGRMC2 (Bagci et al. 2020)
RHOA (Bagci et al. 2020)
SCFD1 (Bagci et al. 2020)
STBD1 (Bagci et al. 2020)
STX5 (Bagci et al. 2020)
TEX2 (Bagci et al. 2020)
TMEM87A (Bagci et al. 2020)
TMPO (Bagci et al. 2020)
VAPB (Bagci et al. 2020)
YKT6 (Bagci et al. 2020)
RHOB effectors (plasma membrane) [cytosol] + RHOB:GTP [plasma membrane] → RHOB:GTP:cytosolic RHOB effectors [plasma membrane]
Where:
  RHOB effectors (plasma membrane) = any of CIT, CIT-3, Daam1, PKN1, PKN2, PKN3, Rock1, ROCK2, RTKN, ACTC1, ANLN, ARHGAP1, Bcr, CAV1, CAVIN1, Depdc1B, DIAPH3, ERBIN, FLOT1, FLOT2, 2xIQGAP3, JUP, MCAM, MYO9B, PCDH7, SLK, SNAP23, SOWAHC, STK10, STOM, TFRC(1-760), TJP2, VAMP3, VANGL1
  2xIQGAP3 = complex of 2 IQGAP3
  RHOB:GTP:cytosolic RHOB effectors = complex of RHOB effectors (plasma membrane), RHOB:GTP
PMID: 8543060, 31871319, 22992742, 9792683, 24128008, 20101212, 8662891, 8816443, 18218625

Participating genes (70): ABR, ACTC1, AKAP13, ANLN, ARHGAP1, ARHGAP21, ARHGAP26, ARHGAP32, ARHGAP35, ARHGAP39, ARHGAP5, ARHGDIG, ARHGEF1, ARHGEF10, ARHGEF10L, ARHGEF11, ARHGEF12, ARHGEF17, ARHGEF2, ARHGEF25, ARHGEF28, ARHGEF3, ARHGEF5, BCR, CAV1, CAVIN1, CIT, DAAM1, DEPDC1B, DIAPH1, DIAPH3, DLC1, ECT2, ERBIN, FLOT1, FLOT2, IQGAP3, JUP, MCAM, MCF2, MCF2L, MYO9A, MYO9B, NET1, OPHN1, PCDH7, PIK3R1, PIK3R2, PKN1, PKN2, PKN3, PREX1, RACGAP1, RHOB, RHPN2, ROCK1, ROCK2, RTKN, SLK, SNAP23, SOWAHC, STARD13, STARD8, STK10, STOM, TFRC, TJP2, VAMP3, VANGL1, VAV2

These steps make up the pathway: RHOB GTPase cycle
Reactome R-HSA-9013026

Parent pathway: RHO GTPase cycle

This pathway catalogues RHOB guanine nucleotide exchange factors (GEFs), GTPase activator proteins (GAPs), GDP dissociation inhibitors (GDIs) and RHOB effectors. RHOB belongs to the RHOA subfamily of RHO GTPases and shares 85% sequence identity with RHOA and RHOC. Posttranslational modifications of the unique C-terminus of RHOB regulate its subcellular localization. Similar to RHOA and RHOC, RHOB regulates the cytoskeleton and plays a role in cell migration. RHOB plays a role in regulation of membrane trafficking (Vega and Ridley 2018), cell proliferation (Vega and Ridley 2018), cell adhesion (Vega and Ridley 2018), DNA repair (Vega and Ridley 2018), and apoptosis (Prendergast 2001; Vega and Ridley 2018). RHOB-regulated cellular processes are important for the immune system function (Vega and Ridley 2018), pulmonary gas exchange (Wojciak-Stothard et al. 2012; Vega and Ridley 2018), and angiogenesis and vascular function (Vega and Ridley 2018). RHOB has been implicated both as a tumor suppressor and as an oncogene in cancer (Prendergast 2001; Huang and Prendergast 2006; Ju and Gilkes 2018; Calvayrac et al. 2018).
PMID: 11905808, 29385717, 22539766, 16329046, 27676292, 27875099